Organism: Cupriavidus pinatubonensis (strain JMP 134 / LMG 1197) (Cupriavidus necator (strain JMP 134))

Sub-pathway: 5-amino-1-(5-phospho-D-ribosyl)imidazole-4-carboxamide from 5-amino-1-(5-phospho-D-ribosyl)imidazole-4-carboxylate
Step 1 of 2: Phosphoribosylaminoimidazole-succinocarboxamide synthase, gene purC (Reut_A0556), UniProt Q475J5, EC 6.3.2.6
  5-amino-1-(5-phospho-D-ribosyl)imidazole-4-carboxylate + L-aspartate + ATP = (2S)-2-[5-amino-1-(5-phospho-beta-D-ribosyl)imidazole-4-carboxamido]succinate + ADP + phosphate + 2 H(+) [RHEA:22628]
  Evidence for the pathway: by sequence model

Sub-pathway: 5-formamido-1-(5-phospho-D-ribosyl)imidazole-4-carboxamide from 5-amino-1-(5-phospho-D-ribosyl)imidazole-4-carboxamide (10-formyl THF route)
Step 1 of 1: Bifunctional purine biosynthesis protein PurH, gene purH (Reut_A0487), UniProt Q475R4, EC 2.1.2.3, 3.5.4.10
  (6R)-10-formyltetrahydrofolate + 5-amino-1-(5-phospho-beta-D-ribosyl)imidazole-4-carboxamide = 5-formamido-1-(5-phospho-D-ribosyl)imidazole-4-carboxamide + (6S)-5,6,7,8-tetrahydrofolate [RHEA:22192]
  IMP + H2O = 5-formamido-1-(5-phospho-D-ribosyl)imidazole-4-carboxamide [RHEA:18445]
  Evidence for the pathway: by sequence model

Sub-pathway: IMP from 5-formamido-1-(5-phospho-D-ribosyl)imidazole-4-carboxamide
Step 1 of 1: Bifunctional purine biosynthesis protein PurH, gene purH (Reut_A0487), UniProt Q475R4, EC 2.1.2.3, 3.5.4.10
  (6R)-10-formyltetrahydrofolate + 5-amino-1-(5-phospho-beta-D-ribosyl)imidazole-4-carboxamide = 5-formamido-1-(5-phospho-D-ribosyl)imidazole-4-carboxamide + (6S)-5,6,7,8-tetrahydrofolate [RHEA:22192]
  IMP + H2O = 5-formamido-1-(5-phospho-D-ribosyl)imidazole-4-carboxamide [RHEA:18445]
  Evidence for the pathway: by sequence model

Sub-pathway: N(2)-formyl-N(1)-(5-phospho-D-ribosyl)glycinamide from N(1)-(5-phospho-D-ribosyl)glycinamide (formate route)
Step 1 of 1: Formate-dependent phosphoribosylglycinamide formyltransferase, gene purT (Reut_A1800), UniProt Q470L8, EC 6.3.1.21
  N(1)-(5-phospho-beta-D-ribosyl)glycinamide + formate + ATP => N(2)-formyl-N(1)-(5-phospho-beta-D-ribosyl)glycinamide + ADP + phosphate + H(+) [RHEA:24829]
  Function: Involved in the de novo purine biosynthesis. Catalyzes the transfer of formate to 5-phospho-ribosyl-glycinamide (GAR), producing 5-phospho-ribosyl-N-formylglycinamide (FGAR). Formate is provided by PurU via hydrolysis of 10-formyl-tetrahydrofolate.
  Evidence for the pathway: by sequence model

Sub-pathway: 5-amino-1-(5-phospho-D-ribosyl)imidazole from N(2)-formyl-N(1)-(5-phospho-D-ribosyl)glycinamide
Step 2 of 2: Phosphoribosylformylglycinamidine cyclo-ligase, gene purM (Reut_A2773), UniProt Q46XJ9, EC 6.3.3.1
  2-formamido-N(1)-(5-O-phospho-beta-D-ribosyl)acetamidine + ATP = 5-amino-1-(5-phospho-beta-D-ribosyl)imidazole + ADP + phosphate + H(+) [RHEA:23032]
  Location: Cytoplasm
  Evidence for the pathway: by sequence model

Pathway: IMP biosynthesis via de novo pathway (purine metabolism) in Cupriavidus pinatubonensis (strain JMP 134 / LMG 1197) (Cupriavidus necator (strain JMP 134)).
